Data on one enzyme class from the literature (BRENDA)
Natural substrates and products in Streptococcus pneumoniae: neutralization of the bacteriotoxic protein PezT is carried out by complex formation with its cognate antitoxin PezA, proteolytic resistance of PezA once bound to PezT [Mutschler 2010]; ATP + UDP-N-acetyl-D-glucosamine -> ADP + UDP-N-acetyl-D-glucosamine 3'-phosphate (the kinase activity is responsible for the toxic function in vivo, because the phosphorylated product inhibits MurA, the enzyme responsible for the first step of peptidoglycan synthesis in bacteria, mechanism, overview) [Mutschler 2011]; ATP + UDP-N-acetyl-alpha-D-glucosamine -> ADP + UDP-N-acetyl-alpha-D-glucosamine 3'-phosphate [Ng 2016]
Substrates and products in Streptococcus pneumoniae: phosphoryltransfer reaction from ATP/GTP to an unknown substrate is much more likely responsible for toxicity than a simple nucleoside triphosphate hydrolysis [Khoo 2007]; ATP + UDP-N-acetyl-D-glucosamine -> ADP + UDP-N-acetyl-D-glucosamine 3'-phosphate (enzyme-substrate interaction analysis, overview. PezT activity is specific for the presence of the 2'-N-acetyl group on the sugar moiety and the stereoisomeric form of UDP-N-acetyl-D-glucosamine, selectivity for UDPglucose and UDP-N-acetylgalactosamine is dramatically reduced) [Mutschler 2011]
Cofactors in Streptococcus pneumoniae: ATP (dependent on) [Mutschler 2011]; ATP [Ng 2016]
Metals and ions in Streptococcus pneumoniae: Mg2+ (required) [Mutschler 2011, Ng 2016]
Activators (+) in Streptococcus pneumoniae: PezAT activation of toxin by antitoxin displacement [Mutschler 2010]
Inhibitors (-) in Streptococcus pneumoniae: neutralization of the bacteriotoxic protein PezT is carried out by complex formation with its cognate antitoxin PezA, proteolytic resistance of PezA once bound to PezT [Mutschler 2010]
KM in Streptococcus pneumoniae: association and dissociation kinetics of the PezAT complex, with wild-type and mutant D66T PezT, stopped-flow measurements, femtomolar affinity of PezA and PezT, detailed kinetic analysis of the PezAT interaction determined using rapid mixing methods and time-resolved size exclusion chromatography, overview [Mutschler 2010]
Function in Streptococcus pneumoniae: metabolism (expression of PezT and zeta in Escherichia coli lead to temporary inhibition in cell growth and is therefore seen as triggering cell stasis rather than cell death) [Khoo 2007]; physiological function (PezAT chromosomal toxin-antitoxin system of the human pathogen Streptococcus pneumoniae, the toxicity of PezT is counteracted by PezA, which is encoded immediately upstream of pezT and shares weak sequence similarities in the C-terminal region with the epsilon antitoxin. The pezAT genes form a bicistronic operon that is co-transcribed from a sigma70-like promoter upstream of pezA and is negatively autoregulated with PezA functioning as a transcriptional repressor and PezT as a co-repressor. Inactivation of PezT by PezA, in the inactive PezA2PezT2 heterotetrameric protein complex, the nucleotide binding site of PezT is covered by two helices of PezA) [Khoo 2007]; malfunction (PezT inhibition renders the host-cell capable to actively control toxin release) [Mutschler 2010]; the pneumococcal chromosomally encoded, class II epsilon zeta antitoxin toxin, PezAT, system is a chromosomally encoded, class II toxin antitoxin system from the human pathogen, assembly and dynamics of the epsilon zeta antitoxin toxin, PezAT association is electrostatically enhanced, overview. Proteolytic removal of the transcriptional repressor domain of PezA, because the C-terminal domains binds to PezT with comparable affinity as full-length protein [Mutschler 2010]; evolution (most genomes of bacteria contain toxin-antitoxin systems. These gene systems encode a toxic protein and its cognate antitoxin. Members of the epsilon/zeta toxin-antitoxin family are found throughout the genomes of pathogenic bacteria) [Mutschler 2011]; metabolism (mechanism used by zeta toxins to induce programmed cell death in bacteria, overview) [Mutschler 2011]; physiological function (the toxin-antitoxin system is not only able to stabilize resistance plasmids but also to promote virulence. It is linked with numerous functions, including growth modulation, genome maintenance, and stress response. Upon antitoxin degradation, the toxin induces cell stasis or death. zeta Toxins are kinases that poison bacteria through global inhibition of peptidoglycan synthesis. zeta Toxins in general phosphorylate the ubiquitous peptidoglycan precursor uridine diphosphate-N-acetylglucosamine, and this activity is counteracted by binding of antitoxin. Mechanism used by zeta toxins to induce programmed cell death in bacteria, overview. PezT phosphorylates the cell wall precursor and inhibits cell wall synthesis) [Mutschler 2011]
Variants in Streptococcus pneumoniae: D66T (site-directed mutagenesis) [Khoo 2007]; K45A (site-directed mutagenesis, the mutation abolishes PezT lethality) [Khoo 2007]; R157A (site-directed mutagenesis, the mutation abolishes PezT lethality) [Khoo 2007]; R170A (site-directed mutagenesis, the mutation abolishes PezT lethality) [Khoo 2007]; T117V (site-directed mutagenesis, the mutation abolishes PezT lethality) [Khoo 2007]; T120V (site-directed mutagenesis, the mutation abolishes PezT lethality and a delay in the growth inhibition) [Khoo 2007]; D66T (site-directed mutagenesis, a nontoxicPezT variant) [Mutschler 2010]; D66T/W232Y (site-directed mutagenesis, a mutated tryptophan-free PezT variant) [Mutschler 2010]; D66T (site-directed mutagenesis, a nontoxicPezT variant, no bulge formation or lysis after induction of PezT D66T) [Mutschler 2011]; construction of truncated variant PezTDELTAC242 , the variant does not accumulate any spontaneous mutations and still retains the toxic phenotype [Mutschler 2011]
Temperature optimum in Streptococcus pneumoniae: 25 °C (assay at) [Mutschler 2010, Mutschler 2011]
Stability in Streptococcus pneumoniae: overall stability of the chromosomally encoded PezAT TA system, overview. High affinity of PezAT and the resulting stabilization of PezA upon complex formation with PezT seem to impair toxin release by simple dissociation [Mutschler 2010]
Cloning in Streptococcus pneumoniae: gene pezT, DNA and amino acid sequence determination and analysis, sequence comparison, co-expression of fused His-tagged PezT with His-tagged PezA in Escherichia coli BL21(DE3). The PezA antitoxin represses transcription from PpezAT and the PezT toxin acts as a co-repressor [Khoo 2007]; expression of His-tagged wild-type and mutant enzymes with or without PezA in Escherichia coli strain BL21(DE3) [Mutschler 2010]; gene pezT, DNA and amino acid sequence determination and analysis, expression of truncated variant PezTDELTAC242 in Escherichia coli strain BL21(DE3) [Mutschler 2011]; gene pezT, recombinant expression of GFP-tagged enzyme in the eukaryotic microalga Chlorella vulgaris strain UMT-M1, Agrobacterium tumefaciens strain LBA4404-mediated co-transformation with recombinant activator and responder vectors, is lethal. Following induction by 17-beta-estradiol for the expression of the toxin-GFP fusion transgenes, algal cells show signs of cellular damage and lysis. Vector construct overview [Ng 2016]
Purification in Streptococcus pneumoniae: recombinant fused His-tagged PezT with His-tagged PezA from Escherichia coli BL21(DE3) by nickel affinity chromatography, PezA is cleaved off by thrombin, followed by anion exchange and gel filtration to purifiy PezT and PezA, quantitative real-time RT PCR expression analysis [Khoo 2007]; recombinant His-tagged wild-type and mutant enzymes with or without PezA from Escherichia coli strain BL21(DE3) by nickel affinity chromatography [Mutschler 2010]; recombinant truncated variant PezTDELTAC242 from Escherichia coli strain BL21(DE3) [Mutschler 2011]
Application in Streptococcus pneumoniae: biotechnology (lethal expression of bacterial toxin-antitoxin system toxins in eukaryotic microalgae, which can form the basis of a novel method for harvesting of microalgal cellular contents. Chlorella vulgaris is a eukaryotic microalga with potential for the production of biofuels. Its thick and rigid cell wall is an impediment to cost-effective, large-scale harvesting of biofuels from these cells) [Ng 2016]
Natural substrates and products in Neisseria gonorrhoeae: ATP + UDP-N-acetyl-alpha-D-glucosamine -> ADP + UDP-N-acetyl-alpha-D-glucosamine 3'-phosphate [Rocker 2018]
Substrates and products in Neisseria gonorrhoeae: ATP + UDP-alpha-D-glucose -> ADP + UDP-alpha-D-glucose 3'-phosphate [Rocker 2018]; ATP + UDP-muramic acid -> ADP + UDP-muramic acid 4'-phosphate (ngzeta_1 phosphorylates UDP-muramic acid (UNAM) at the 4'-hydroxy group, binding structure analysis of substrate and product. The phosphate group on UNAM is attached to the C4'-OH and not to the C3'-OH group atom, different to what has been described for the hitherto characterized zeta UNAG kinases) [Rocker 2018]; UDP-sugar specificity of the recombinant enzyme, overview. Enzyme ng_zeta1 displays broader substrate specificity and phosphorylates multiple UDP-activated sugars that are precursors of peptidoglycan and lipopolysaccharide synthesis. The phosphorylation site of Neisseria zeta-toxin is different from the streptococcal zeta toxins, resulting in a different interference with cell wall synthesis. Arg181 and Arg175 form a positively charged patch in the active site counteracting the negatively charged phosphate groups [Rocker 2018]
Cofactors in Neisseria gonorrhoeae: ATP [Rocker 2018]
Metals and ions in Neisseria gonorrhoeae: Mg2+ (required) [Rocker 2018]
KM in Neisseria gonorrhoeae: Michaelis-Menten kinetics [Rocker 2018]; 0.23 mM for UDP-muramic acid (pH 6.0, 25°C, recombinant wild-type enzyme ngzeta_1) [Rocker 2018]; 0.31 mM for ATP (with UDP-alpha-D-glucose, pH 6.0, 25°C, recombinant wild-type enzyme ngzeta_1) [Rocker 2018]; 0.34 mM for ATP (with UDP-N-acetyl-alpha-D-glucosamine, pH 6.0, 25°C, recombinant wild-type enzyme ngzeta_1) [Rocker 2018]; 2.6 mM for ATP (with UDP-muramic acid, pH 6.0, 25°C, recombinant wild-type enzyme ngzeta_1) [Rocker 2018]; 2.8 mM for UDP-N-acetyl-alpha-D-glucosamine (pH 6.0, 25°C, recombinant wild-type enzyme ngzeta_1) [Rocker 2018]; 6.4 mM for UDP-alpha-D-glucose (pH 6.0, 25°C, recombinant wild-type enzyme ngzeta_1) [Rocker 2018]
kcat in Neisseria gonorrhoeae: 0.51 s-1 for ATP (with UDP-alpha-D-glucose, pH 6.0, 25°C, recombinant wild-type enzyme ngzeta_1) [Rocker 2018]; 0.71 s-1 for UDP-alpha-D-glucose (pH 6.0, 25°C, recombinant wild-type enzyme ngzeta_1) [Rocker 2018]; 1.72 s-1 for UDP-N-acetyl-alpha-D-glucosamine (pH 6.0, 25°C, recombinant wild-type enzyme ngzeta_1) [Rocker 2018]; 1.76 s-1 for ATP (with UDP-N-acetyl-alpha-D-glucosamine, pH 6.0, 25°C, recombinant wild-type enzyme ngzeta_1) [Rocker 2018]; 200 s-1 for UDP-muramic acid (pH 6.0, 25°C, recombinant wild-type enzyme ngzeta_1) [Rocker 2018]; 280 s-1 for ATP (with UDP-muramic acid, pH 6.0, 25°C, recombinant wild-type enzyme ngzeta_1) [Rocker 2018]
kcat/KM in Neisseria gonorrhoeae: 0.11 mM-1 s-1 for UDP-alpha-D-glucose (pH 6.0, 25°C, recombinant wild-type enzyme ngzeta_1) [Rocker 2018]; 0.61 mM-1 s-1 for UDP-N-acetyl-alpha-D-glucosamine (pH 6.0, 25°C, recombinant wild-type enzyme ngzeta_1) [Rocker 2018]; 1.65 mM-1 s-1 for ATP (with UDP-alpha-D-glucose, pH 6.0, 25°C, recombinant wild-type enzyme ngzeta_1) [Rocker 2018]; 5.18 mM-1 s-1 for ATP (with UDP-N-acetyl-alpha-D-glucosamine, pH 6.0, 25°C, recombinant wild-type enzyme ngzeta_1) [Rocker 2018]; 107.7 mM-1 s-1 for ATP (with UDP-muramic acid, pH 6.0, 25°C, recombinant wild-type enzyme ngzeta_1) [Rocker 2018]; 869.6 mM-1 s-1 for UDP-muramic acid (pH 6.0, 25°C, recombinant wild-type enzyme ngzeta_1) [Rocker 2018]
Function in Neisseria gonorrhoeae: evolution (ngzeta_1 forms a new subclass of zeta-like toxins. Apart from being encoded on a bicistronic operon and harbouring a P-loop motive, a hallmark for ATP/GTP binding proteins, ngzeta_1 is remarkably different from the hitherto functionally characterized streptococcal zeta toxins in its primary sequence. Especially striking is that the P-loop motive is located much closer to the Cterminus when compared with streptococcal zeta toxins. Also the ngepsilon_1 antitoxin has no similarities to any known epsilon protein) [Rocker 2018]; metabolism (ngzeta_1 drains precursors from peptidoglycan synthesis at multiple stages. Under normal conditions cytosolic levels of UNAM regulate peptidoglycan synthesis by a negative feedback loop inhibiting MurA. In contrast, once ngzeta_1 becomes active, MurA, MurB, and MurC are depleted from their substrates. All phosphorylated precursors are dead-end metabolites, but none of them seems to directly inhibit any enzyme of early peptidoglycan synthesis) [Rocker 2018]; the enzyme is produced and analyzed in a ng_epsilon1/ng_zeta1 complex [Rocker 2018]; physiological function (zeta-toxins interfere with cell wall synthesis. The phosphorylation site of Neisseria zeta-toxin is different from the streptococcal zeta toxins, resulting in a different interference with cell wall synthesis. This difference most likely reflects adaptation to the individual cell wall composition of Gram-negative and Gram-positive organisms but also the distinct involvement of cell wall components in virulence) [Rocker 2018]
Variants in Neisseria gonorrhoeae: K115A (site-directed mutagenesis, inactive mutant) [Rocker 2018]
Subunits in Neisseria gonorrhoeae: the enzyme is produced and analyzed in a ng_epsilon1/ng_zeta1 complex [Rocker 2018]
pH optimum in Neisseria gonorrhoeae: 6 (assay at) [Rocker 2018]
Temperature optimum in Neisseria gonorrhoeae: 25 °C (assay at) [Rocker 2018]
Crystal structure in Neisseria gonorrhoeae: wild-type ng_epsilon1/ng_zeta1 complex with bound substrate UDP-muramic acid and product UDP-muramic acid 4'-phosphate and of selenomethionine-labeled ng_epsilon1/ng_zeta1_K115A complex mutant, X-ray diffraction structure determination and analysis at 2.4-2.8 A resolution [Rocker 2018]
Cloning in Neisseria gonorrhoeae: gene pezT, sequence comparisons, recombinant expression of His-tagged enzyme in Escherichia coli strain BL21(DE3)-RIL, Ngzeta_1 expression in Escherichia coli cells causes a lytic phenotype compensated by ngepsilon_1 coexpression. Growth curves of Escherichia coli C41(DE3) cells expressing ngzeta_1 wild-type and ngzeta_1 mutant K115A show that when ngzeta_1 is expressed in Escherichia coli cells, a strong lytic phenotype 30 min post-induction occurs [Rocker 2018]
Purification in Neisseria gonorrhoeae: recombinant His-tagged enzyme from Escherichia coli strain BL21(DE3)-RIL by nickel affinity chromatography and gel filtration [Rocker 2018]
Natural substrates and products in Streptococcus pyogenes: ATP + UDP-N-acetyl-D-glucosamine -> ADP + UDP-N-acetyl-D-glucosamine 3'-phosphate (the kinase activity is responsible for the toxic function in vivo, because the phosphorylated product inhibits MurA, the enzyme responsible for the first step of peptidoglycan synthesis in bacteria, mechanism, overview) [Mutschler 2011]
Substrates and products in Streptococcus pyogenes: ATP + UDP-N-acetyl-D-glucosamine -> ADP + UDP-N-acetyl-D-glucosamine 3'-phosphate (enzyme-substrate interaction analysis, overview. PezT activity is specific for the presence of the 2'-N-acetyl group on the sugar moiety and the stereoisomeric form of UDP-N-acetyl-D-glucosamine, selectivity for UDPglucose and UDP-N-acetylgalactosamine is dramatically reduced. UDP-N-acetyl-D-glucosamine binds to a deep cleft at the molecular surface of the zeta toxin. The side chain group of Asp67 forms a hydrogen bond to the 3'-hydroxyl group of the amino sugar moiety of the substrate; product: UDP-N-acetyl-D-glucosamine 3'-phosphate enriches during PezT poisoning in vivo and inhibits peptidoglycan synthesis) [Mutschler 2011]; free zeta acts as phosphotransferase by using ATP/GTP. In epsilon2zeta2, the toxin zeta is inactivated because the N-terminal helix of the antitoxin epsilon blocks the ATP/GTP-binding site, toxin-antitoxin interactions, overview [Meinhart 2003]
Cofactors in Streptococcus pyogenes: ATP (dependent on) [Mutschler 2011]; ATP [Meinhart 2003]; GTP [Meinhart 2003]
Metals and ions in Streptococcus pyogenes: Mg2+ (required) [Mutschler 2011]
Function in Streptococcus pyogenes: physiological function (toxin zeta is bactericidal for the gram-positive Bacillus subtilis and bacteriostatic for the gram-negative Escherichia coli, counteracted by proper expression of epsilon. Functioning of the omega-epsilon-zeta operon as a stabilizing cassette in Bacillus subtilis and Escherichia coli cells, mechanism, overview) [Zielenkiewicz 2005]; evolution (most genomes of bacteria contain toxin-antitoxin systems. These gene systems encode a toxic protein and its cognate antitoxin. Members of the epsilon/zeta toxin-antitoxin family are found throughout the genomes of pathogenic bacteria) [Mutschler 2011]; metabolism (mechanism used by zeta toxins to induce programmed cell death in bacteria, overview) [Mutschler 2011]; slow growth protects cells from toxin-induced autolysis [Mutschler 2011]; physiological function (the toxin-antitoxin system is not only able to stabilize resistance plasmids but also to promote virulence. It is linked with numerous functions, including growth modulation, genome maintenance, and stress response. Upon antitoxin degradation, the toxin induces cell stasis or death. zeta Toxins are kinases that poison bacteria through global inhibition of peptidoglycan synthesis. zeta Toxins in general phosphorylate the ubiquitous peptidoglycan precursor uridine diphosphate-N-acetylglucosamine, and this activity is counteracted by binding of antitoxin. Mechanism used by zeta toxins to induce programmed cell death in bacteria, overview. PezT phosphorylates the cell wall precursor and inhibits cell wall synthesis) [Mutschler 2011]; the antitoxin toxin system epsilon/zeta and antibiotic resistance proteins are encoded on the broad-host-range, low-copy-number plasmid pSM19035. Theepsilon2/zeta2 protein complex is biologically nontoxic. The predominant contacts between antitoxin epsilon and toxin zeta involve helix a of epsilon, toxin-antitoxin interactions, overview [Meinhart 2003]
Variants in Streptococcus pyogenes: A111C (deletion of one A in the AAAAAAA tract, which begins at the 78-nt position, results in a frameshift and the stop codon formation after 51 codons, additional mutations are insertion of G after A32 and A111C substitution in one case and A248G substitution in the second one) [Zielenkiewicz 2005]; A248G (deletion of one A in the AAAAAAA tract, which begins at the 78-nt position, results in a frameshift and the stop codon formation after 51 codons, additional mutations are insertion of G after A32 and A111C substitution in one case and A248G substitution in the second one) [Zielenkiewicz 2005]; D66T (site-directed mutagenesis, a nontoxicPezT variant, no bulge formation or lysis after induction of PezT D66T) [Mutschler 2011]; construction of truncated variant PezTDELTAC242 , the variant does not accumulate any spontaneous mutations and still retains the toxic phenotype [Mutschler 2011]; D67T (site-directed mutagenesis) [Meinhart 2003]; K46A (site-directed mutagenesis, the change in the Walker A motif enables cloning and expression of genes K46A and D67T in Escherichia coli without coexpression of the antagonistic gene epsilon) [Meinhart 2003]; K46A/D67T (site-directed mutagenesis, the change in the Walker A motif enables cloning and expression of genes K46A and D67T in Escherichia coli without coexpression of the antagonistic gene epsilon) [Meinhart 2003]; a mutant variant truncated after Val-234 lacks the helix K-loop-helix L appendage [Meinhart 2003]; R158A (site-directed mutagenesis, the mutant construct can be cloned into Escherichia coli but not overexpressed) [Meinhart 2003]; R158A/R171S (site-directed mutagenesis, the mutant can be cloned and expressed) [Meinhart 2003]; R171S (site-directed mutagenesis) [Meinhart 2003]
Temperature optimum in Streptococcus pyogenes: 25 °C (assay at) [Mutschler 2011]
Crystal structure in Streptococcus pyogenes: analysis of the crystal structure of the epsilon/zeta toxin-antitoxin complex bound to UDP-N-acetyl-D-glucosamine at 2.7 A resolution [Mutschler 2011]; purified recombinant wild-type and selenomethionine-derivated epsilon2/zeta2 protein complexes, X-ray diffraction structure determination and analysis at 1.95 A and 3.1 A resolution, respectively, multiple anomalous diffraction, modeling [Meinhart 2003]
Cloning in Streptococcus pyogenes: the gene is encoded in plasmid pSM19035. The omega-epsilon-zeta operon of this plasmid constitutes a proteic plasmid addiction system in which the epsilon and zeta genes encode an antitoxin and toxin, respectively, while omega plays an autoregulatory function [Zielenkiewicz 2005]; gene pezT, DNA and amino acid sequence determination and analysis, expression of truncated variant PezTDELTAC242 in Escherichia coli strain BL21(DE3) [Mutschler 2011]; DNA and amino acid sequence comparisons [Meinhart 2003]
Purification in Streptococcus pyogenes: recombinant truncated variant PezTDELTAC242 from Escherichia coli strain BL21(DE3) [Mutschler 2011]
Natural substrates and products in Escherichia coli: ATP + UDP-N-acetyl-D-glucosamine -> ADP + UDP-N-acetyl-D-glucosamine 3'-phosphate (the kinase activity is responsible for the toxic function in vivo, because the phosphorylated product inhibits MurA, the enzyme responsible for the first step of peptidoglycan synthesis in bacteria, mechanism, overview) [Mutschler 2011]
Substrates and products in Escherichia coli: ATP + UDP-N-acetyl-D-glucosamine -> ADP + UDP-N-acetyl-D-glucosamine 3'-phosphate (enzyme-substrate interaction analysis, overview. PezT activity is specific for the presence of the 2'-N-acetyl group on the sugar moiety and the stereoisomeric form of UDP-N-acetyl-D-glucosamine, selectivity for UDPglucose and UDP-N-acetylgalactosamine is dramatically reduced) [Mutschler 2011]
Cofactors in Escherichia coli: ATP (dependent on) [Mutschler 2011]
Metals and ions in Escherichia coli: Mg2+ (required) [Mutschler 2011]
Function in Escherichia coli: evolution (most genomes of bacteria contain toxin-antitoxin systems. These gene systems encode a toxic protein and its cognate antitoxin. Members of the epsilon/zeta toxin-antitoxin family are found throughout the genomes of pathogenic bacteria) [Mutschler 2011]; metabolism (mechanism used by zeta toxins to induce programmed cell death in bacteria, overview) [Mutschler 2011]; physiological function (the toxin-antitoxin system is not only able to stabilize resistance plasmids but also to promote virulence. It is linked with numerous functions, including growth modulation, genome maintenance, and stress response. Upon antitoxin degradation, the toxin induces cell stasis or death. zeta Toxins are kinases that poison bacteria through global inhibition of peptidoglycan synthesis. zeta Toxins in general phosphorylate the ubiquitous peptidoglycan precursor uridine diphosphate-N-acetylglucosamine, and this activity is counteracted by binding of antitoxin. Mechanism used by zeta toxins to induce programmed cell death in bacteria, overview. PezT phosphorylates the cell wall precursor and inhibits cell wall synthesis) [Mutschler 2011]
Variants in Escherichia coli: D66T (site-directed mutagenesis, a nontoxicPezT variant, no bulge formation or lysis after induction of PezT D66T) [Mutschler 2011]; construction of truncated variant PezTDELTAC242 , the variant does not accumulate any spontaneous mutations and still retains the toxic phenotype [Mutschler 2011]
Temperature optimum in Escherichia coli: 25 °C (assay at) [Mutschler 2011]
Cloning in Escherichia coli: gene pezT, DNA and amino acid sequence determination and analysis, expression of truncated variant PezTDELTAC242 in Escherichia coli strain BL21(DE3) [Mutschler 2011]
Purification in Escherichia coli: recombinant truncated variant PezTDELTAC242 from Escherichia coli strain BL21(DE3) [Mutschler 2011]
Activators (+) in Bacillus subtilis: RelA (contributes to enforce toxin-induced dormanc. After induction of the zetaY83C toxin the expression of the relA gene is induced. Disruption of RelA is pleotropic, leading to poor growth and accumulation of phenotypic suppressors that increase expression of the other (p)ppGpp synthetase genes, ssa1 and ssa2) [Lioy 2012]
Function in Bacillus subtilis: physiological function (toxin zeta inhibits cell wall biosynthesis and may be bactericide in nature, it induces at or near physiological concentrations reversible cessation of Bacillus subtilis proliferation, as protective dormancy, by targeting essential metabolic functions and selects a subpopulation of cells that exhibit non-inheritable tolerance. zeta Toxin induces reversible protective dormancy and permeation to propidium iodide, and expression of epsilon2 antitoxin reverses these effects. At later times, free active zeta decreases synthesis of macromolecules and releases intracellular K+, molecular mechanisms and regulation, overview) [Lioy 2012]
Variants in Bacillus subtilis: Y83C (site-directed mutagenesis, the mutant induces the dormant state with equal efficiency as the wild-type toxin independently of the KCl concentration of 5-150 mM. zetaY83C-induced dormancy is characterized by minimal metabolism, with the repression of genes involved in glycolysis such as yqeC, mtlD, glpK, glpD, yvkC, gutP, gntK, gntR, and gntZ. zetaY83C toxin induction also affects ATP and GTP production levels, overview) [Lioy 2012]
Cloning in Bacillus subtilis: expression of zeta toxin in Escherichia coli under control of the LacI repressor-Hyper-Spank promoter using vector pDR111 [Lioy 2012]

Enzyme: EC 2.7.1.176: UDP-N-acetylglucosamine kinase.
Synonyms: epsilon/zeta toxin-antitoxin homologue, Ngzeta_1, ng_epsilon1 / ng_zeta1, ng_zeta1 toxin, PezT, TA homologue, toxin PezT, toxin zeta, UNAG kinase, zeta toxin, Zeta-toxin
Protein in Streptococcus pneumoniae: pezT (Q97QZ1) (gene pezT) [Khoo 2007, Mutschler 2011, Ng 2016]; studied in [Mutschler 2010]
Names used in Streptococcus pneumoniae: PezT [Khoo 2007, Mutschler 2011, Ng 2016]; zeta toxin [Mutschler 2011]; toxin PezT (UniProt) [Ng 2016]; UNAG kinase [Ng 2016]; Zeta-toxin (UniProt) [Ng 2016]
Protein in Neisseria gonorrhoeae: A0A5K1QBJ4 [Rocker 2018]
Names used in Neisseria gonorrhoeae: epsilon/zeta toxin-antitoxin homologue [Rocker 2018]; Ngzeta_1 [Rocker 2018]; ng_epsilon1 / ng_zeta1 [Rocker 2018]; ng_zeta1 toxin [Rocker 2018]; PezT [Rocker 2018]; TA homologue [Rocker 2018]
Protein in Streptococcus pyogenes: Q54944 (the gene is encoded in plasmid pSM19035) [Zielenkiewicz 2005]; Q54944 (gene pezT) [Mutschler 2011]; Q54944 [Meinhart 2003]
Names used in Streptococcus pyogenes: toxin zeta [Zielenkiewicz 2005, Meinhart 2003]; PezT [Mutschler 2011]; zeta toxin [Mutschler 2011]
Protein in Escherichia coli: studied in [Mutschler 2011]
Names used in Escherichia coli: PezT [Mutschler 2011]; zeta toxin [Mutschler 2011]
Protein in Bacillus subtilis: and several other isogenic strains [Lioy 2012]
Names used in Bacillus subtilis: toxin zeta [Lioy 2012]
Protein in Bacillus subtilis BG214: and several other isogenic strains [Lioy 2012]

References:
[Zielenkiewicz 2005] Zielenkiewicz, U.; Ceglowski, P. The toxin-antitoxin system of the streptococcal plasmid pSM19035 (2005), J. Bacteriol., 187, 6094-6105.
[Khoo 2007] Khoo, S.K.; Loll, B.; Chan, W.T.; Shoeman, R.L.; Ngoo, L.; Yeo, C.C.; Meinhart, A. Molecular and structural characterization of the PezAT chromosomal toxin-antitoxin system of the human pathogen Streptococcus pneumoniae (2007), J. Biol. Chem., 282, 19606-19618.
[Mutschler 2010] Mutschler, H.; Reinstein, J.; Meinhart, A. Assembly dynamics and stability of the pneumococcal epsilon zeta antitoxin toxin (PezAT) system from Streptococcus pneumoniae (2010), J. Biol. Chem., 285, 21797-21806.
[Mutschler 2011] Mutschler, H.; Gebhardt, M.; Shoeman, R.L.; Meinhart, A. A novel mechanism of programmed cell death in bacteria by toxin-antitoxin systems corrupts peptidoglycan synthesis (2011), PLoS Biol., 9, e1001033.
[Lioy 2012] Lioy, V.S.; Machon, C.; Tabone, M.; Gonzalez-Pastor, J.E.; Daugelavicius, R.; Ayora, S.; Alonso, J.C. The zeta toxin induces a set of protective responses and dormancy (2012), PLoS ONE, 7, e30282.
[Meinhart 2003] Meinhart, A.; Alonso, J.C.; Straeter, N.; Saenger, W. Crystal structure of the plasmid maintenance system epsilon/zeta: functional mechanism of toxin zeta and inactivation by epsilon 2 zeta 2 complex formation (2003), Proc. Natl. Acad. Sci. USA, 100, 1661-1666.
[Ng 2016] Ng, S.L.; Harikrishna, J.A.; Bakar, F.A.; Yeo, C-C.; Cha, T.S. Heterologous expression of the Streptococcus pneumoniae yoeB and pezT toxin genes is lethal in Chlorella vulgaris (2016), Algal Res., 19, 21-29.
[Rocker 2018] Rocker, A.; Peschke, M.; Kittilae, T.; Sakson, R.; Brieke, C.; Meinhart, A. The ng_zeta1 toxin of the gonococcal epsilon/zeta toxin/antitoxin system drains precursors for cell wall synthesis (2018), Nat. Commun., 9, 1686 .